Curated chemical-gene interactions, Comparative Toxicogenomics Database
Organism: Homo sapiens

Interactions in context:
- the compound affects the reaction [Formaldehyde affects the localization of SET protein alternative form] (PMID 36534342)

Effects on cell and tissue processes:
- the compound promotes the reaction [Irinotecan results in increased positive regulation of cell death], in Colon, Cell Line, Tumor (PMID 25269479)
- the compound affects the reaction [[Formaldehyde affects protein import into nucleus] which affects the import of SET protein alternative form], in Breast, Cell Line, Tumor (PMID 36534342)

Compound: berzosertib (MeSH C000598331)
